# ANAPC7
Type: protein
Organism: Homo sapiens
Identifier: Q9UJX3
Protein name: Anaphase-promoting complex subunit 7

Curated causal relations that act on it:
FBXO5 (F-box only protein 5) down-regulates ANAPC7 by binding.
  Evidence (PMID 11751633; Homo sapiens): Emi1 can inhibit apc already activated by cdc20 or cdh1.